hapalindole-type alkaloid chlorinase
Rhea reaction RHEA:56764

Enzyme classification: EC 1.14.20.14, hapalindole-type alkaloid chlorinase
Equation: 12-epi-fischerindole U + chloride + 2-oxoglutarate + O2 + H(+) = 12-epi-fischerindole G + succinate + CO2 + H2O
Left side:
- 12-epi-fischerindole U: CHEBI:140442; formula C21H24N2, charge 0; SMILES [C-]#[N+][C@@H]1[C@@H]2c3c([nH]c4ccccc34)C(C)(C)[C@H]2CC[C@@]1(C)C=C
- chloride: CHEBI:17996; formula Cl, charge -1; SMILES [Cl-]
- 2-oxoglutarate [2-oxoglutarate(2−)]: CHEBI:16810; formula C5H4O5, charge -2; SMILES O=C([O-])CCC(=O)C(=O)[O-]
- O2 [dioxygen]: CHEBI:15379; formula O2, charge 0; SMILES O=O
- H(+) [hydron]: CHEBI:15378; formula H, charge 1; SMILES [H+]
Right side:
- 12-epi-fischerindole G: CHEBI:141002; formula C21H23ClN2, charge 0; SMILES [C-]#[N+][C@@H]1[C@@H]2c3c([nH]c4ccccc34)C(C)(C)[C@H]2C[C@@H](Cl)[C@@]1(C)C=C
- succinate [succinate(2−)]: CHEBI:30031; formula C4H4O4, charge -2; SMILES O=C([O-])CCC(=O)[O-]
- CO2 [carbon dioxide]: CHEBI:16526; formula CO2, charge 0; SMILES O=C=O
- H2O [water]: CHEBI:15377; formula H2O, charge 0; SMILES O
Reaction SMILES (left to right): [H][C@@]12/C3=C(/NC4=CC=CC=C43)C(C)(C)[C@@]1([H])CC[C@@](C)(C=C)[C@@H]2[N+]#[C-].[Cl-].O=C([O-])CCC(=O)C(=O)[O-].O=O.[H+]>>[H][C@@]12/C3=C(/NC4=CC=CC=C43)C(C)(C)[C@@]1([H])C[C@@H](Cl)[C@@](C)(C=C)[C@@H]2[N+]#[C-].O=C([O-])CCC(=O)[O-].O=C=O.[H]O[H]
Status: approved, chemically balanced.
Cross-references: MetaCyc RXN-19283; KEGG R12166

Literature: PMID:25218740, PMID:26749394, PMID:27027281
